Organism: Homo sapiens
Type: enzyme
Location: Nucleus
General function: Involved in sequence-specific DNA binding transcription factor activity
Specific function: Nuclear hormone receptor. Involved in the retinoic acid response pathway. Binds 9-cis retinoic acid (9C-RA)
Domains: Hormone_recep (PF00104), zf-C4 (PF00105)

## Associated metabolites
9-cis-Retinoic acid; all-trans-Retinoic acid; Adapalene (PMID 17139284, 17016423, 10651997); Bexarotene (PMID 17139284, 17016423, 18765556, 17483357, 17008586, 15897247, 16495926, 14700480, 15632250, 15056048, 11702369); Acitretin (PMID 17139284, 17016423); Tazarotene (PMID 17139284, 17016423, 10828316)

## Gene Ontology
Component: organelle; membrane-bounded organelle; intracellular membrane-bounded organelle; nucleus
Function: cation binding; sequence-specific dna binding transcription factor activity; steroid hormone receptor activity; ligand-dependent nuclear receptor activity; sequence-specific dna binding; dna binding; receptor activity; nucleic acid binding; signal transducer activity; molecular transducer activity; ion binding; metal ion binding; binding; transition metal ion binding; zinc ion binding
Process: biological regulation; regulation of biological process; regulation of metabolic process; regulation of macromolecule metabolic process; regulation of gene expression; regulation of transcription; regulation of transcription, dna-dependent

## References
PMID 14574404, PMID 15489334, PMID 1310259, PMID 1330328, PMID 1315958, PMID 8381386, PMID 11782480

Protein: Retinoic acid receptor RXR-beta (gene RXRB, UniProt P28702, HMDBP01915, locus 6p21.3); also called Nuclear receptor subfamily 2 group B member 2, Retinoid X receptor beta